N-(1-naphthyl)ethylenediamine
Mus musculus, Comparative Toxicogenomics Database, MeSH C008588

N-(1-naphthyl)ethylenediamine results in increased expression of mRNA:
- Ces1g, Fgfr2, Nqo1 (PMID 17311802)

N-(1-naphthyl)ethylenediamine results in increased activity of protein:
- Nfe2l2 (PMID 30114225)
- Nr1i3 (PMID 30203046)

N-(1-naphthyl)ethylenediamine results in decreased expression of mRNA:
- Acsm1 (PMID 17311802)

N-(1-naphthyl)ethylenediamine results in decreased activity of protein:
- Stat5b (PMID 30114225)
